Reaction: NADP(3-) (CHEBI:58349) + scytalone (CHEBI:16945) => hydron (CHEBI:15378) + NADPH(4-) (CHEBI:57783) + naphthalene-1,3,6,8-tetrol (CHEBI:18365)

Catalytic residues:
- Tyr223 (Tyr223 in PDB 1ybv chain A, CATH 3.40.50.720): electrostatic stabiliser
- Ser164 (Ser164 in PDB 1ybv chain A, CATH 3.40.50.720): electrostatic stabiliser
- Tyr178 (Tyr178 in PDB 1ybv chain A, CATH 3.40.50.720): proton acceptor, proton donor, proton relay
- Lys182 (Lys182 in PDB 1ybv chain A, CATH 3.40.50.720): electrostatic stabiliser, proton acceptor, proton donor, proton relay

Mechanism proposal 1 (rating 3 of 3): The invariant tyrosine residue polarises the carbonyl oxygen of the substrate, thereby increasing the electrophilicity of the carbonyl carbon atom and facilitating hydride transfer from NADPH. After hydride transfer has occurred, the tyrosine residue donates its phenolic proton to the substrate hydroxyl group. The resulting negative charge of the side chain of the tyrosine residue is stabilised by the lysine and serine residues of the catalytic triad, either through a hydrogen bond, or through electrostatic interactions.
Step 1. NADPH donates a hydride to the substrate, which initiates a proton relay from the bulk solvent to the substrate via Tyr178, the ribose ring of the cosubstrate, Lys182 and the conserved active site water molecule.
Chemical components: native state of cofactor regenerated, overall product formed, native state of enzyme regenerated, hydride transfer, overall reactant used, proton transfer
References: (PMID:12604210); (PMID:8939741); (PMID:22308069); (PMID:9048570)

The enzyme is Tetrahydroxynaphthalene reductase (EC 1.1.1.252), M-CSA entry 891. Reference protein: MGG_02252 (Q12634) of Pyricularia oryzae (strain 70-15 / ATCC MYA-4617 / FGSC 8958) (Rice blast fungus) (Magnaporthe oryzae).
Catalyzes the NADPH-dependent reduction of 1,3,6,8- tetrahydroxynaphthalene (T4HN) into (+)-scytalone and 1,3,8- trihydroxynaphthalene into (-)-vermelone. This enzyme is the biochemical target of several commercially important fungicides which are used to prevent blast disease in rice plants.
